QRFP (Homo sapiens): relations recorded in Comparative Toxicogenomics Database
Gene-to-gene relations here were derived automatically, often by joining two papers through a shared chemical. They need not mean that one gene acts on the other.

QRFP is affected by CGP 52608 [PMID 28238834]; S-(1,2-dichlorovinyl)-L-cysteine [PMID 35811015]; aflatoxin B1 [PMID 28458013]; aristolochic acid A [PMID 33212167]; benzo[a]pyrene [PMID 27901495]; paracetamol [PMID 22230336]; propanal [PMID 26079696]; sodium arsenite [PMID 29301061]; valproic acid [PMID 29154799].
QRFP is in a complex with RORA.